Pathway: NAD(+) biosynthesis
Organism: Bacteroides fragilis (strain YCH46)

Class: Cofactor biosynthesis

Sub-pathway: deamido-NAD(+) from nicotinate D-ribonucleotide
Step 1 of 1: Probable nicotinate-nucleotide adenylyltransferase, gene nadD (BF3708), UniProt Q64PY0, EC 2.7.7.18
  nicotinate beta-D-ribonucleotide + ATP + H(+) = deamido-NAD(+) + diphosphate [RHEA:22860]
  Evidence for the pathway: by sequence model
